DiFrancesco1985_CardiacElectricalActivity (BioModels MODEL0912768548)

Publication: PMID 2578676

This a model from the article:
A model of cardiac electrical activity incorporating ionic pumps and concentration changes.
DiFrancesco D, Noble D. Philos Trans R Soc Lond B Biol Sci 1985 Jan 10;307(1133):353-98 2578676 ,
Abstract:
No abstract available
This model was taken from the CellML repository and automatically converted to SBML.
The original model was: DiFrancesco D, Noble D. (1985) - version06
The original CellML model was created by:
Noble, Penny, J
Oxford University
Department of Physiology, Anatomy & Genetics


Rules and equations
- d(V_membrane)/dt = (-(i_f + i_K + i_K1 + i_to + i_Na_b + i_Ca_b + i_p + i_NaCa + i_Na + i_si + i_pulse)) / C
- d(y)/dt = alpha_y * (1 - y) - beta_y * y
- d(x)/dt = alpha_x * (1 - x) - beta_x * x
- d(s)/dt = alpha_s * (1 - s) - beta_s * s
- d(m)/dt = alpha_m * (1 - m) - beta_m * m
- d(h)/dt = alpha_h * (1 - h) - beta_h * h
- d(d)/dt = alpha_d * (1 - d) - beta_d * d
- d(f)/dt = alpha_f * (1 - f) - beta_f * f
- d(f2)/dt = alpha_f2 - f2 * (alpha_f2 + beta_f2)
- d(Nai)/dt = (-1) * (i_Na + i_Na_b + i_fNa + i_siNa + i_p * 3 + i_NaCa * n_NaCa / (n_NaCa - 2)) / (1 * Vi * F)
- d(p)/dt = alpha_p * (1 - p) - beta_p * p
- d(Ca_up)/dt = 1 * (i_up - i_tr) / (2 * 1 * V_up * F)
- d(Ca_rel)/dt = 1 * (i_tr - i_rel) / (2 * 1 * V_rel * F)
- d(Cai_intracellular_calcium_concentration)/dt = (-1) * (i_siCa + i_Ca_b - 2 * i_NaCa / (n_NaCa - 2) - i_rel + i_up) / (2 * 1 * Vi * F)
- d(Kc)/dt = (-pf) * (Kc - Kb) + 1 * i_mK / (1 * Ve * F)
- d(Ki)/dt = (-1) * i_mK / (1 * Vi * F)
- RTONF = R * T / F
- E_Na = RTONF * ln(Nao / Nai)
- E_K = RTONF * ln(Kc / Ki)
- i_fNa = y * Kc / (Kc + Km_f) * g_f_Na * (V_membrane - E_Na)
- i_fK = y * Kc / (Kc + Km_f) * g_f_K * (V_membrane - E_K)
- i_f = i_fNa + i_fK
- alpha_y = 0.05 * exp((-0.067) * (V_hyperpolarising_activated_current_y_gate + 52 - 10))
- E0_y = V_hyperpolarising_activated_current_y_gate + 52 - 10
- beta_y = {2.5 if abs(E0_y) < delta_y; otherwise 1 * E0_y / (1 - exp((-0.2) * E0_y))}
- I_K = i_K_max * (Ki - Kc * exp((-V_membrane) / RTONF)) / 140
- i_K = x * I_K
- alpha_x = 0.5 * exp(0.0826 * (V_time_dependent_potassium_current_x_gate + 50)) / (1 + exp(0.057 * (V_time_dependent_potassium_current_x_gate + 50)))
- beta_x = 1.3 * exp((-0.06) * (V_time_dependent_potassium_current_x_gate + 20)) / (1 + exp((-0.04) * (V_time_dependent_potassium_current_x_gate + 20)))
- i_K1 = g_K1 * Kc / (Kc + Km_K1) * (V_membrane - E_K) / (1 + exp((V_membrane + 10 - E_K) * 2 / RTONF))
- i_to = s * g_to * (0.2 + Kc / (Km_to + Kc)) * Cai_intracellular_calcium_concentration / (Km_Ca + Cai_intracellular_calcium_concentration) * (V_membrane + 10) / (1 - exp((-0.2) * (V_membrane + 10))) * (Ki * exp(0.5 * V_membrane / RTONF) - Kc * exp((-0.5) * V_membrane / RTONF))
- alpha_s = 0.033 * exp((-V_transient_outward_current_s_gate) / 17)
- beta_s = 33 / (1 + exp((-(V_transient_outward_current_s_gate + 10)) / 8))
- i_Na_b = g_Nab * (V_membrane - E_Na)
- E_Ca = 0.5 * RTONF * ln(Cao / Cai_intracellular_calcium_concentration)
- i_Ca_b = g_Cab * (V_membrane - E_Ca)
- i_p = I_p * Kc / (K_mK + Kc) * Nai / (K_mNa + Nai)
- i_NaCa = K_NaCa * (exp(gamma * (n_NaCa - 2) * V_membrane / RTONF) * Nai^n_NaCa * Cao - exp((gamma - 1) * (n_NaCa - 2) * V_membrane / RTONF) * Nao^n_NaCa * Cai_intracellular_calcium_concentration) / ((1 + d_NaCa * (Cai_intracellular_calcium_concentration * Nao^n_NaCa + Cao * Nai^n_NaCa)) * (1 + Cai_intracellular_calcium_concentration / 0.0069))
- E_mh = RTONF * ln((Nao + 0.12 * Kc) / (Nai + 0.12 * Ki))
- i_Na = g_Na * m^3 * h * (V_membrane - E_mh)
- E0_m = V_fast_sodium_current_m_gate + 41
- alpha_m = {2000 if abs(E0_m) < delta_m; otherwise 200 * E0_m / (1 - exp((-0.1) * E0_m))}
- beta_m = 8000 * exp((-0.056) * (V_fast_sodium_current_m_gate + 66))
- alpha_h = 20 * exp((-0.125) * (V_fast_sodium_current_h_gate + 75))
- beta_h = 2000 / (320 * exp((-0.1) * (V_fast_sodium_current_h_gate + 75)) + 1)
- i_siCa = 4 * P_si * (V_membrane - 50) / (RTONF * (1 - exp((-1) * (V_membrane - 50) * 2 / RTONF))) * (Cai_intracellular_calcium_concentration * exp(100 / RTONF) - Cao * exp((-2) * (V_membrane - 50) / RTONF)) * d * f * f2
- i_siK = 0.01 * P_si * (V_membrane - 50) / (RTONF * (1 - exp((-1) * (V_membrane - 50) / RTONF))) * (Ki * exp(50 / RTONF) - Kc * exp((-1) * (V_membrane - 50) / RTONF)) * d * f * f2
- i_siNa = 0.01 * P_si * (V_membrane - 50) / (RTONF * (1 - exp((-1) * (V_membrane - 50) / RTONF))) * (Nai * exp(50 / RTONF) - Nao * exp((-1) * (V_membrane - 50) / RTONF)) * d * f * f2
- i_si = i_siCa + i_siK + i_siNa
- E0_d = V_second_inward_current_d_gate + 24 - 5
- alpha_d = {120 if abs(E0_d) < delta_d; otherwise 30 * E0_d / (1 - exp((-1) * E0_d / 4))}
- beta_d = {120 if abs(E0_d) < delta_d; otherwise 12 * E0_d / (exp(E0_d / 10) - 1)}
- E0_f = V_second_inward_current_f_gate + 34
- alpha_f = {25 if abs(E0_f) < delta_f; otherwise 6.25 * E0_f / (exp(E0_f / 4) - 1)}
- beta_f = 50 / (1 + exp((-1) * (V_second_inward_current_f_gate + 34) / 4))
- beta_f2 = Cai_second_inward_current_f2_gate * alpha_f2 / K_mf2
- V_Cell = 3.14159 * radius^2 * length
- Vi = V_Cell * (1 - V_e_ratio)
- i_up = 2 * 1 * Vi * F / (1 * tau_up * Ca_up_max) * Cai_intracellular_calcium_concentration * (Ca_up_max - Ca_up)
- i_tr = 2 * 1 * V_rel * F / (1 * tau_rep) * p * (Ca_up - Ca_rel)
- alpha_p = 0.625 * (V_membrane + 34) / (exp((V_membrane + 34) / 4) - 1)
- beta_p = 5 / (1 + exp((-1) * (V_membrane + 34) / 4))
- i_rel = 2 * 1 * V_rel * F / (1 * tau_rel) * Ca_rel * Cai_intracellular_calcium_concentration^rCa / (Cai_intracellular_calcium_concentration^rCa + K_mCa^rCa)
- V_up = Vi * 0.05
- V_rel = Vi * 0.02
- i_mK = i_K1 + i_K + i_fK + i_siK + i_to - 2 * i_p

Parameters
V_membrane (V) = -87 millivolt; R = 8314.47 joule per kilomole kelvin; T = 310 kelvin; F = 96485.3 coulomb per mole; C = 0.075 microF; i_pulse = 0 nanoA; g_f_Na = 3 microS; g_f_K = 3 microS; Km_f = 45 millimolar; y = 0.2; V_hyperpolarising_activated_current_y_gate (V) millivolt; time_hyperpolarising_activated_current_y_gate (time) second
delta_y = 1e-05 millivolt; i_K_max = 180 nanoA; x = 0.01; time_time_dependent_potassium_current_x_gate (time) second; V_time_dependent_potassium_current_x_gate (V) millivolt; g_K1 = 920 microS; Km_K1 = 210 millimolar; Km_to = 10 millimolar; Km_Ca = 0.0005 millimolar; g_to = 0.28 microS per millimolar; s = 1; V_transient_outward_current_s_gate (V) millivolt
time_transient_outward_current_s_gate (time) second; g_Nab = 0.18 microS; g_Cab = 0.02 microS; I_p = 125 nanoA; K_mK = 1 millimolar; K_mNa = 40 millimolar; n_NaCa = 3; K_NaCa = 0.02 nanoA; d_NaCa = 0.001; gamma = 0.5; g_Na = 750 microS; m = 0.01
V_fast_sodium_current_m_gate (V) millivolt; time_fast_sodium_current_m_gate (time) second; delta_m = 1e-05 millivolt; h = 0.8; V_fast_sodium_current_h_gate (V) millivolt; time_fast_sodium_current_h_gate (time) second; P_si = 15 nanoA per millimolar; d = 0.005; V_second_inward_current_d_gate (V) millivolt; time_second_inward_current_d_gate (time) second; delta_d = 0.0001 millivolt; f = 1
V_second_inward_current_f_gate (V) millivolt; time_second_inward_current_f_gate (time) second; delta_f = 0.0001 millivolt; f2 = 1; alpha_f2 = 5 per second; K_mf2 = 0.001 millimolar; V_second_inward_current_f2_gate (V) millivolt; time_second_inward_current_f2_gate (time) second; Cai_second_inward_current_f2_gate (Cai) millimolar; Nao = 140 millimolar; Nai = 8 millimolar; radius = 0.05 micrometre
length = 2 micrometre; V_e_ratio = 0.1; Cao = 2 millimolar; Cai_intracellular_calcium_concentration (Cai) = 5e-05 millimolar; Ca_up = 2 millimolar; Ca_rel = 1 millimolar; Ca_up_max = 5 millimolar; K_mCa = 0.001 millimolar; p = 1; tau_up = 0.025 second; tau_rep = 2 second; tau_rel = 0.05 second
rCa = 2; Kc = 4 millimolar; Ve = 0.00157 micrometre3; Kb = 4 millimolar; pf = 0.7 per second; Ki = 140 millimolar